MNXR118410: reaction in the MetaNetX namespace

Reaction: S-adenosyl-L-homocysteine (MNXM1102167) + H(+) (MNXM1) + 3,3',5'-O-trimethylmyricetin (MNXM62760) = S-adenosyl-L-methionine (MNXM1363767) + syringetin (MNXM2733)
Mass and charge balanced.
Compounds:
- S-adenosyl-L-homocysteine (MNXM1102167; chebi:57856), C14H20N6O5S, charge 0, SMILES NC1=NC=NC2=C1N=CN2[C@@H]1O[C@H](CSCC[C@H]([NH3+])C(=O)[O-])[C@@H](O)[C@H]1O
- H(+) (MNXM1; mnx:PROTON), H, charge 1, SMILES [H+]
- 3,3',5'-O-trimethylmyricetin (MNXM62760; chebi:194075), C18H15O8, charge -1, SMILES COC1=CC(C2=C(OC)C(=O)C3=C(C=C([O-])C=C3O)O2)=CC(OC)=C1O
- S-adenosyl-L-methionine (MNXM1363767; chebi:59789), C15H23N6O5S, charge 1, SMILES C[S+](CC[C@H]([NH3+])C(=O)[O-])C[C@H]1O[C@@H](N2C=NC3=C2N=CN=C3N)[C@H](O)[C@@H]1O
- syringetin (MNXM2733; chebi:58412), C17H13O8, charge -1, SMILES COC1=CC(C2=C([O-])C(=O)C3=C(C=C(O)C=C3O)O2)=CC(OC)=C1O
EC numbers: 2.1.1

The same reaction in each source database:
- MetaCyc RXN-13920: S-adenosyl-L-methionine + syringetin => 3,3',5'-trimethylmyricetin + S-adenosyl-L-homocysteine
- Rhea 74767: syringetin + S-adenosyl-L-methionine = 3,3',5'-O-trimethylmyricetin + S-adenosyl-L-homocysteine + H(+)
- ModelSEED rxn46321: S-Adenosyl-L-methionine + Syringetin = S-Adenosyl-homocysteine + H+ + 3,3',5'-trimethylmyricetin
